Text mining of the figure suggests these Homo sapiens genes: TLR4, TNFRSF1A, LRRC25, TNF, IRF6, RELA

Caption: A proposed working model of LRRC25-mediated negative regulation of NF-κB signaling pathway. NF-κB signaling activation stabilizes LRRC25, which, in turn, acts as a bridge to promote the interaction between p65/p50 and p62/SQSTM1 for feedback negative regulation of p65/Rel, leading to the degradation of p65/RelA through autophagic pathway and inhibiting NF-κB signaling.
Paper: LRRC25 Functions as an Inhibitor of NF-κB Signaling Pathway by Promoting p65/RelA for Autophagic Degradation. Yanchun Feng, et al. Sci Rep. 2017;7:13448. PMC5647368, Figure 7
Pathway figure: A proposed working model of LRRC25-mediated negative regulation of NFKB signaling pathway
